bbs2 (ZFIN:ZDB-GENE-020801-1)
GO-CAM causal activity model. Organism: Danio rerio.

Annotated activities:
- bbs2 acts causally upstream of or within pigment granule aggregation in cell center [PMID 16399798]
- bbs2 acts causally upstream of or within determination of left/right symmetry [PMID 18381349]
- bbs2 acts causally upstream of or within gastrulation [PMID 20498079]
- bbs2 acts causally upstream of or within Kupffer's vesicle development [PMID 16399798, PMID 18381349]
- bbs2 acts causally upstream of or within melanosome transport [PMID 16399798, PMID 18381349]
- bbs2 acts causally upstream of or within cilium assembly [PMID 16399798]